Left side:
- all-trans-5,6-epoxyretinoate [5,6-epoxyretinoate]: CHEBI:139183; formula C20H27O3, charge -1; SMILES CC(/C=C/C12OC1(C)CCCC2(C)C)=C\C=C\C(C)=C\C(=O)[O-]
- UDP-alpha-D-glucuronate [UDP-α-D-glucuronate(3−)]: CHEBI:58052; formula C15H19N2O18P2, charge -3; SMILES O=C([O-])[C@H]1O[C@H](OP(=O)([O-])OP(=O)([O-])OC[C@H]2O[C@@H](n3ccc(=O)[nH]c3=O)[C@H](O)[C@@H]2O)[C@H](O)[C@@H](O)[C@@H]1O
Right side:
- all-trans-5,6-epoxyretinoyl-1-O-(beta-D-glucuronate) [1-O-(5,6-epoxyretinoyl)-β-D-glucuronate]: CHEBI:139184; formula C26H35O9, charge -1; SMILES CC(/C=C/C12OC1(C)CCCC2(C)C)=C\C=C\C(C)=C\C(=O)O[C@@H]1O[C@H](C(=O)[O-])[C@@H](O)[C@H](O)[C@H]1O
- UDP [UDP(3−)]: CHEBI:58223; formula C9H11N2O12P2, charge -3; SMILES O=c1ccn([C@@H]2O[C@H](COP(=O)([O-])OP(=O)([O-])[O-])[C@@H](O)[C@H]2O)c(=O)[nH]1
Reaction SMILES (left to right): CC(/C=C/C12OC1(C)CCCC2(C)C)=C\C=C\C(C)=C\C(=O)[O-].O=C1C=CN([C@@H]2O[C@H](COP(=O)([O-])OP(=O)([O-])O[C@H]3O[C@H](C(=O)[O-])[C@@H](O)[C@H](O)[C@H]3O)[C@@H](O)[C@H]2O)C(=O)N1>>CC(/C=C/C12OC1(C)CCCC2(C)C)=C\C=C\C(C)=C\C(=O)O[C@@H]1O[C@H](C(=O)[O-])[C@@H](O)[C@H](O)[C@H]1O.O=C1C=CN([C@@H]2O[C@H](COP(=O)([O-])OP(=O)([O-])[O-])[C@@H](O)[C@H]2O)C(=O)N1
Status: approved, chemically balanced.

Literature: PMID:10702251

These participants make up RHEA:55780: all-trans-5,6-epoxyretinoate + UDP-alpha-D-glucuronate = all-trans-5,6-epoxyretinoyl-1-O-(beta-D-glucuronate) + UDP
Gene Ontology function: GO:0015020 glucuronosyltransferase activity
Specific form of: alcohol glucuronate acceptor + UDP-alpha-D-glucuronate = a beta-D-glucuronoside + UDP + H(+) (RHEA:63692)
